Binding and activation of GPER leading to learning and memory impairments
Organism: Homo sapiens. WikiPathways WP5723.
Classified as: brain disease pathway; astrocyte; microglial cell

Molecular Adverse Outcome Pathway for AOP 535, "Binding and activation of GPER leading to learning and memory impairments". Key Event nodes and the relationships between them are from AOP-Wiki RDF 97191db (2026-08-01); the green pathway nodes are the molecular pathways mapped to each Key Event and approved in the molAOP Builder (snapshot 2026-08-13).

Steps of the pathway (the order is not curated; it follows the arrows of the diagram):
1. KE2029: protein-coupled estrogen receptor 1 (GPER) activation -- [Estrogen signaling]
2. KE2029: protein-coupled estrogen receptor 1 (GPER) activation leads to KE2233: Decreased, ERαβ heterodimers
3. KE2029: protein-coupled estrogen receptor 1 (GPER) activation leads to KE389: Increased, Intracellular Calcium overload
4. KE2233: Decreased, ERαβ heterodimers -- [Estrogen receptor pathway]
5. KE2233: Decreased, ERαβ heterodimers leads to KE1262: Apoptosis
6. KE1262: Apoptosis -- [Apoptosis modulation and signaling]
7. KE1262: Apoptosis -- [Apoptosis]
8. KE1262: Apoptosis leads to KE188: Neuroinflammation
9. KE1262: Apoptosis leads to KE2208: Aberrant, synaptic formation and plasticity
10. KE1262: Apoptosis leads to KE2151: Disruption, neurotransmitter release
11. KE188: Neuroinflammation -- [Neuroinflammation]
12. KE188: Neuroinflammation -- [Neuroinflammation and glutamatergic signaling]
13. KE188: Neuroinflammation -- [Post-COVID neuroinflammation]
14. KE188: Neuroinflammation leads to KE341: Impairment, Learning and memory
15. KE2208: Aberrant, synaptic formation and plasticity -- [Disruption of postsynaptic signaling by CNV]
16. KE2208: Aberrant, synaptic formation and plasticity -- [Hippocampal synaptogenesis and neurogenesis]
17. KE2208: Aberrant, synaptic formation and plasticity leads to KE341: Impairment, Learning and memory
18. KE2151: Disruption, neurotransmitter release -- [Synaptic vesicle pathway]
19. KE2151: Disruption, neurotransmitter release leads to KE341: Impairment, Learning and memory
20. KE389: Increased, Intracellular Calcium overload leads to KE1392: Increase, Oxidative Stress
21. KE389: Increased, Intracellular Calcium overload leads to KE2151: Disruption, neurotransmitter release
22. KE1392: Increase, Oxidative Stress -- [Oxidative damage response]
23. KE1392: Increase, Oxidative Stress -- [Oxidative stress response]
24. KE1392: Increase, Oxidative Stress -- [Molecular pathway for oxidative stress]
25. KE1392: Increase, Oxidative Stress leads to KE1262: Apoptosis
26. KE1392: Increase, Oxidative Stress leads to KE188: Neuroinflammation

Linked pathways: Apoptosis; Apoptosis modulation and signaling; Neuroinflammation; Estrogen signaling; Estrogen receptor pathway; Oxidative damage response; Oxidative stress response; Disruption of postsynaptic signaling by CNV; Synaptic vesicle pathway; Neuroinflammation and glutamatergic signaling; Hippocampal synaptogenesis and neurogenesis; Post-COVID neuroinflammation; Molecular pathway for oxidative stress
Notes on components:
- [Apoptosis]: molAOP Builder mapping: high confidence, causative connection; assessment relationship=None, basis=None, specificity=None, coverage=None; approved 2026-04-12T21:38:43.255042
- [Apoptosis modulation and signaling]: molAOP Builder mapping: high confidence, responsive connection; assessment relationship=responsive, basis=known, specificity=includes, coverage=keysteps; approved 2026-07-29T16:49:46.805026
- [Neuroinflammation]: molAOP Builder mapping: high confidence, other connection; assessment relationship=None, basis=None, specificity=None, coverage=None; approved 2026-02-12T10:40:08
- [Estrogen signaling]: molAOP Builder mapping: high confidence, causative connection; assessment relationship=causative, basis=known, specificity=includes, coverage=keysteps; approved 2026-07-29T16:16:50.792166
- [Estrogen receptor pathway]: molAOP Builder mapping: medium confidence, causative connection; assessment relationship=causative, basis=likely, specificity=includes, coverage=minor; approved 2026-08-10T09:59:57.259678
- [Oxidative damage response]: molAOP Builder mapping: high confidence, responsive connection; assessment relationship=responsive, basis=known, specificity=includes, coverage=minor; approved 2026-07-29T16:47:55.081287
- [Oxidative stress response]: molAOP Builder mapping: high confidence, responsive connection; assessment relationship=None, basis=None, specificity=None, coverage=None; approved 2026-03-03T11:59:04.831564
- [Disruption of postsynaptic signaling by CNV]: molAOP Builder mapping: high confidence, other connection; assessment relationship=bidirectional, basis=known, specificity=includes, coverage=keysteps; approved 2026-08-10T10:03:53.576286
- [Synaptic vesicle pathway]: molAOP Builder mapping: high confidence, undefined connection; assessment relationship=unclear, basis=known, specificity=specific, coverage=keysteps; approved 2026-08-10T10:05:48.415608
- [Neuroinflammation and glutamatergic signaling]: molAOP Builder mapping: medium confidence, other connection; assessment relationship=bidirectional, basis=likely, specificity=includes, coverage=minor; approved 2026-08-11T11:44:36.620106
- [Hippocampal synaptogenesis and neurogenesis]: molAOP Builder mapping: high confidence, other connection; assessment relationship=bidirectional, basis=known, specificity=includes, coverage=keysteps; approved 2026-08-10T10:03:37.057878
- [Post-COVID neuroinflammation]: molAOP Builder mapping: high confidence, responsive connection; assessment relationship=None, basis=None, specificity=None, coverage=None; approved 2026-02-11T11:29:39
- [Molecular pathway for oxidative stress]: molAOP Builder mapping: high confidence, other connection; assessment relationship=None, basis=None, specificity=None, coverage=None; approved 2026-03-03T08:48:52.213466
References:
- Martens M et al. (2022) Providing Adverse Outcome Pathways from the AOP-Wiki in a Semantic Web Format to Increase Usability and Accessibility of the Content Appl In Vitro Toxicol. PMID 35388368
- Martens M et al. (2018) Introducing WikiPathways as a Data-Source to Support Adverse Outcome Pathways for Regulatory Risk Assessment of Chemicals and Nanomaterials Front Genet. PMID 30622555